ornithine in an organism that the file does not name
Subsystem of OptFlux repository model iJK849, a genome-scale metabolic model of an organism that the file does not name. It holds 1 reaction.

reaction | equation | compartment | EC | gene rule | PMID
ACY1 | actorn + H2O -> orn + acet | cytosol | - | - | -